Molybdopterin biosynthesis in Methanococcus vannielii (strain ATCC 35089 / DSM 1224 / JCM 13029 / OCM 148 / SB)

Class: Cofactor biosynthesis

Member: Probable GTP 3',8-cyclase, gene moaA (Mevan_1445), UniProt A6US67, EC 4.1.99.22
  GTP + AH2 + S-adenosyl-L-methionine = (8S)-3',8-cyclo-7,8-dihydroguanosine 5'-triphosphate + 5'-deoxyadenosine + L-methionine + A + H(+) [RHEA:49576]
  Cofactors: [4Fe-4S] cluster
  Function: Catalyzes the cyclization of GTP to (8S)-3',8-cyclo-7,8-dihydroguanosine 5'-triphosphate.
  Evidence for the pathway: by sequence model
